Ligand: GJB6
Organism: Homo sapiens
Protein name: Gap junction beta-6 protein

Receptors in cell-cell communication lists:
- GJB2 (Gap junction beta-2 protein): listed by NicheNet v2
- GJB6 (Gap junction beta-6 protein): listed by NeuronChatDB; Gap junction protein